Proposed biosynthetic pathway of triptonide (2) from 14-hydroxy-dehydroabietadiene (5) in S. cerevisiae
Tripterygium wilfordii cytochrome P450s catalyze the methyl shift and epoxidations in the biosynthesis of triptonide. Nikolaj Lervad Hansen, et al. Nat Commun. 2022;13:5011. PMC9411204, F4

a The biosynthetic pathway from 5 to 2 illustrating the formation of oxygenated miltiradiene derived intermediates catalyzed by the action of TwCYP82’s (blue arrows) and TwCYP71BE’s (red arrows) on the A- and C-ring of the abietane diterpene backbone, respectively. Underlined compounds or diastereomers hereof have previously been identified in plant extracts from Tripterygium species (Supplementary Table ). b a hypothetical Wagner-Meerwein rearrangement reaction (W.-M.) to account for the methyl shift of C-18 to C-3 in the abietane carbon backbone. Cpd I and Cpd II represents states of the heme in the CYP catalytic cycle. Red line at heme bound hydroxyl symbolizes inhibition of oxygen rebound facilitating e- transfer as proposed by for CYP mediated carbocation formation. Compound 13 and oxygenated compounds hereof including 14, 17, and 18, would be products caused by the failure to inhibit oxygen rebound and additional oxygenation likely to be catalyzed by the TwCYPs heterolgously expressed in S. cerevisiae. Alternatively, the C18(4→3) could be mediated via a mechanism relying on the radical formed by the Compound II (CpdII) state of the involved CYP enzyme (Supplementary Fig. ).

Text mining of the figure suggests these Homo sapiens genes: H1-4, NIN, H1-5
